Pathway figure: Adenosine A1 receptors link to smooth muscle contraction via CYP4a, PKCA, and ERK1/2
Paper: Adenosine A1 receptors link to smooth muscle contraction via CYP4a, PKC-α, and ERK1/2. SS Kunduri, et al. J Cardiovasc Pharmacol. ;62(1):78-83. PMC3710297, F4

Caption: This figure illustrates our understanding of signaling from the A1 receptor to smooth muscle contraction. Adenosine A1 receptors (A1R) are sensitive to CCPA and coupled to phospholipase C (PLCX) by G-proteins (GX). Candidates for PLCX include PLCβ1, PLCβ3, and PLCγ1, while candidates for GX include Gi, Go, Gq, G11 as well as G-βγ subunits (, ). PLCX produces two second messengers from phosphatidylinositol 4,5 bisphosphate: diacylglycerol (DAG) and inositol 1,4,5-trisphosphate (IP3, which releases Ca2+ from the sarcoplasmic reticulum; SR). DAG can be metabolized by di- and monoacylglycerol lipases to produce arachidonic acid (AA). CYP4a metabolizes AA into 20-HETE, which activates PKC-α (DAG is also an activator; PKC- β and γ isoforms are also expressed (). The ERK1/2 pathway is activated downstream of PKC-α. The culmination of this signaling is to contract smooth muscle through effects on, e.g., myosin light chain kinase (MLCK), myosin light chain phosphatase (MLCP), and thin filament regulatory proteins. Inhibiting CYP4a with HET0016 blocks CCPA-induced smooth muscle contraction (). Gö6976 and PD98095, which inhibit PKC-α and ERK1/2, inhibit smooth muscle contraction in response to 20-HETE ().
